MNXR166241: reaction in the MetaNetX namespace

Reaction: NADH (MNXM10) + 3-oxooctanedioyl-CoA (MNXM146108) + H(+) (MNXM1) = (3S)-hydroxyoctanedioyl-CoA (MNXM146017) + NAD(+) (MNXM8)
Mass and charge balanced.

The same reaction in each source database:
- Rhea 22848: (3S)-hydroxyoctanedioyl-CoA + NAD(+) = 3-oxooctanedioyl-CoA + NADH + H(+)
